Reaction: 6'-O-mycolyltrehalose-6'phosphate + H2O = alpha, alpha'-trehalose 6-alpha-mycolate + 2 H(+) + phosphate
Mass and charge balanced.

The same reaction in each source database:
- MetaCyc: 6-O-alpha-mycolyl-trehalose 6-phosphate + H2O => alpha, alpha'-trehalose 6-alpha-mycolate + phosphate
- ModelSEED: H2O + 6-O-mycolyl-trehalose-6-phosphate = Phosphate + CPD1G-1344

Names: 6-O-mycolyl-trehalose-6-phosphatase; RXN1G-1435.c; RXN1G-1435.e; trehalose-phosphatase
EC numbers: 3.1.3.12 (trehalose-phosphatase)
Source identifiers: MetaCyc RXN1G-1435, ModelSEED rxn26560, ModelSEED rxn38560
MetaNetX MNXR123477
